Pathway: XMP biosynthesis via salvage pathway
Organism: Yersinia pestis bv. Antiqua (strain Angola)

Class: Purine metabolism

Sub-pathway: XMP from xanthine
Step 1 of 1: Xanthine-guanine phosphoribosyltransferase, gene gpt (YpAngola_A3304), UniProt A9R2X4, EC 2.4.2.-, 2.4.2.22
  guanine + 5-phospho-alpha-D-ribose 1-diphosphate => GMP + diphosphate [RHEA:25424]
  xanthine + 5-phospho-alpha-D-ribose 1-diphosphate => XMP + diphosphate [RHEA:10800]
  hypoxanthine + 5-phospho-alpha-D-ribose 1-diphosphate => IMP + diphosphate [RHEA:17973]
  Cofactors: Mg(2+)
  Location: Cell inner membrane; Peripheral membrane protein
  Function: Purine salvage pathway enzyme that catalyzes the transfer of the ribosyl-5-phosphate group from 5-phospho-alpha-D-ribose 1-diphosphate (PRPP) to the N9 position of the 6-oxopurines guanine and xanthine to form the corresponding ribonucleotides GMP (guanosine 5'-monophosphate) and XMP (xanthosine 5'-monophosphate), with the release of PPi. To a lesser extent, also acts on hypoxanthine.
  Evidence for the pathway: by sequence model
